Pathway figure: Molecular pathway of activation of autophagy
Paper: Impact of Autophagy on Chemotherapy and Radiotherapy Mediated Tumor Cytotoxicity: “To Live or not to Live”. Xuehuo Zeng, et al. Front Oncol. 2011;1:30. PMC3356061, F2
Candidate Homo sapiens genes, from OCR of the figure and alias matching: MTOR, ULK1, ATG13, ATG101, UVRAG, AMBRA1

Caption: Molecular pathway of activation of autophagy. (A) In presence of nutrients, active mTOR inhibits ULK1/2 – Atg13-FIP200-Atg101 complex through phosphorylating ULK1/2 and Atg13. In response to nutrient deprivation, mTOR dissociates from the ULK complex, resulting in dephosphorylation of ULK1/2 and Atg13 and subsequent induction of autophagy. (B) The class III PI3K complex contains Vps34, p150, Beclin1, UVRAG, and Ambra1. Rubicon negatively regulates class III PI3K activity and inhibits autophagy. The class III PI3K complex localizes to the isolation membranes and produces phosphatidylinositol-3-phosphate (PI3P), allowing for elongation of the isolation membranes and completion of the autophagosomes.
